Candidate Homo sapiens genes, from OCR of the figure and alias matching: DKK4, DKK1, DKK2, DKK3, TGFBR1, TGFBR2, LRP5, ACVR2A, FZD10, APC, SMAD3, AXIN2, SMAD2, SMAD4, CTNNB1, TCF7L2, FBXW7, ARID1A, SOX9, MYC, TCF7, IGF2, ATM, ERBB3, ERBB2, IGF1R, IRS2, KRAS, PTEN, BRAF

Caption: In general, the hypermutated group had higher mutational frequencies in most genes in the affected pathways. One exception is the P53 mutation, a late-stage event in CRC carcinogenesis. The hypermutated group had low mutational frequency in P53, indicating that this group may have a carcinogenic mechanism distinct from the nonhypermutated group. A. WNT and TGF-β pathways. B. P53 pathway. C. PI3K and RTK-RAS pathways. Alteration frequencies are expressed as a percentage of all cases. HM: hypermutated group; nHM: nonhypermutated group.
Paper: The somatic POLE P286R mutation defines a unique subclass of colorectal cancer featuring hypermutation, representing a potential genomic biomarker for immunotherapy. Sung-Min Ahn, et al. Oncotarget. 2016 Oct 18;7(42):68638-68649. PMC5356579, F2
Pathway figure: Somatic POLE P286R mutation defines a unique subclass of colorectal cancer featuring hypermutation, representing a potential genomic biomarker for immunotherapy
